# Protocadherin beta-9 (gene PCDHB9, UniProt Q9Y5E1, HMDBP07899, locus 5q31); also called PCDH-beta-9, Protocadherin-3H

Organism: Homo sapiens
Location: Cell membrane; Single-pass type I membrane protein
General function: Involved in calcium ion binding
Specific function: Potential calcium-dependent cell-adhesion protein. May be involved in the establishment and maintenance of specific neuronal connections in the brain
Domains: Cadherin (PF00028), Cadherin_2 (PF08266)

## Associated metabolites
Calcium

## Gene Ontology
Component: cell part; membrane; plasma membrane
Function: ion binding; cation binding; metal ion binding; binding; calcium ion binding
Process: cellular process; cell adhesion; cell-cell adhesion; homophilic cell adhesion

## References
PMID 15489334, PMID 10380929, PMID 11322959